Deposition of Ionizing Energy leads to Increase, Reactive oxygen species
Key event relationship 2379, AOP-Wiki
Upstream event: Deposition of Ionizing Energy
Downstream event: Increase, Reactive oxygen species

Part of:
- Deposition of ionizing energy leads to population decline via impaired meiosis (AOP 396)